# Glyphosate
KEGG compound C01705
Also called: Roundup (TN)

[Properties]
  Formula: C3H8NO5P
  Exact mass: 169.0140
  Mol weight: 169.07

[Reactions]
  2 Glyphosate + Oxygen <=> 2 1-Aminomethylphosphonic acid + 2 Glyoxylate (R11486, EC 1.5.3.23)

[Classification]
  Pesticides > Pesticides > Herbicides > Organophosphorus herbicides

[Comment]
  Herbicide target: EPSP synthase

[Cross-references]
  CAS: 1071-83-6
  PubChem: 4843
  ChEBI: 27744
  PDB-CCD: GPF[PDBj] GPJ[PDBj]
  J-GLOBAL: J3.359F
